MNXR192777: reaction in the MetaNetX namespace

Reaction: Heptaprenylglyceryl phosphate + diphosphate = 2 H(+) + sn-glycerol 1-phosphate + all-trans-heptaprenyl diphosphate
Mass and charge balanced.
EC numbers: 2.5.1.-

The same reaction in each source database:
- KEGG R12699: sn-Glycerol 1-phosphate + all-trans-Heptaprenyl diphosphate <=> Heptaprenylglyceryl phosphate + Diphosphate
